ferric nitrate
Homo sapiens, Comparative Toxicogenomics Database, MeSH C025302

Interactions in context:
- [Acetaminophen co-treated with [ferric nitrate results in increased abundance of Iron]] results in increased cleavage of CASP3 protein (PMID 31678598)
- Rifampin inhibits the reaction [[Acetaminophen co-treated with [ferric nitrate results in increased abundance of Iron]] results in increased cleavage of CASP3 protein] (PMID 31678598)
- [Acetaminophen co-treated with [ferric nitrate results in increased abundance of Iron]] results in increased cleavage of PARP1 protein (PMID 31678598)
- Rifampin inhibits the reaction [[Acetaminophen co-treated with [ferric nitrate results in increased abundance of Iron]] results in increased cleavage of PARP1 protein] (PMID 31678598)

Effects on cell and tissue processes:
- [Acetaminophen co-treated with [ferric nitrate results in increased abundance of Iron]] results in decreased cellular metabolic process, in Hep G2 Cells (PMID 31678598)
- [Acetaminophen co-treated with [ferric nitrate results in increased abundance of Iron]] results in decreased cellular metabolic process, in HeLa Cells (PMID 31678598)
- Rifampin inhibits the reaction [[Acetaminophen co-treated with [ferric nitrate results in increased abundance of Iron]] results in decreased cellular metabolic process], in Hep G2 Cells (PMID 31678598)
- Rifampin inhibits the reaction [[Acetaminophen co-treated with [ferric nitrate results in increased abundance of Iron]] results in decreased cellular metabolic process], in HeLa Cells (PMID 31678598)
- [Acetaminophen co-treated with [ferric nitrate results in increased abundance of Iron]] results in increased mitochondrial depolarization, in Hep G2 Cells, Mitochondrial Membranes (PMID 31678598)
- Rifampin inhibits the reaction [[Acetaminophen co-treated with [ferric nitrate results in increased abundance of Iron]] results in increased mitochondrial depolarization], in Hep G2 Cells, Mitochondrial Membranes (PMID 31678598)
- [Acetaminophen co-treated with [ferric nitrate results in increased abundance of Iron]] results in increased reactive oxygen species biosynthetic process, in Hep G2 Cells, Intracellular Space (PMID 31678598)
- Rifampin inhibits the reaction [[Acetaminophen co-treated with [ferric nitrate results in increased abundance of Iron]] results in increased reactive oxygen species biosynthetic process], in Hep G2 Cells, Intracellular Space (PMID 31678598)
